Unlocking the NFKB Conundrum: Embracing Complexity to Achieve Specificity
Unlocking the NF-κB Conundrum: Embracing Complexity to Achieve Specificity. Federica Begalli, et al. Biomedicines. 2017 Sep;5(3):50. PMC5618308, F1a

The canonical NF-κB pathway. Schematic representation of the three main upstream pathways of canonical NF-κB activation through: (a) IL-1βR and TLR receptors; (b) TNF-R1 receptor; (c) the antigen receptors, in B and T cells; (d) genotoxic stress. As results of the exposure to activating stimuli, NEMO is recruited to the respective proximal signalling complexes, bound to the receptors, through non-degradative polyubiquitin chains. The recruitment of the IKK complex via NEMO then allows the TAK1 kinase to activate IKKβ by the phosphorylation on specific T-loop serine residues, leading to IκBs’ phosphorylation and degradation, thereby freeing the active NF-κB dimers. NF-κB, nuclear factor κB; TLR, toll-like receptor; NEMO, NF-κB essential modulator; IKK, IκB kinase; TAK1, Transforming growth factor β-activated kinase 1.

Possible Homo sapiens genes, matched automatically to the figure's text: TLR1, TLR2, TLR3, TLR4, TLR5, TLR6, TLR7, TLR8, TLR9, TLR10, TNFRSF1A, TRADD, TRAF2, TANK, TRAF5, TRAF6, MYD88, IRAK4, TAB1, TAB2, TAB3, IKBKG, CHUK, IKBKB, IKBKE, TBK1, PSMA1, PSMA2, PSMA3, PSMA4, PSMA5, PSMA6, PSMA7, PSMA8, PSMB1, PSMB10, PSMB2, PSMB3, PSMB4, PSMB5, PSMB6, PSMB7, PSMB8, PSMB9, PSMC1, PSMC2, PSMC3, PSMC4, PSMC5, PSMC6, PSMD1, PSMD10, PSMD11, PSMD12, PSMD13, PSMD14, PSMD2, PSMD3, PSMD4, PSMD5, PSMD6, PSMD7, PSMD8, PSMD9, PSME1, PSME2, PSME3, PSMF1, SEM1, USP5, RELA, CD40, ARHGEF7, ASCC1, H3P40
